LEFTY1 (Homo sapiens): relations recorded in Recon X
The pairs below are inferred automatically from reactions and complexes. Any citations are for those, not for the pair itself.

LEFTY1 catalyses a step that follows the step catalysed by AACS [PMID 438652, 6173037, 10749848, 10843999, 10884298, 12623130 and 1 more]; AANAT [PMID 438652, 6173037, 8661026, 10749848, 10884298, 15026425]; ACAA1 [PMID 3597357, 4062874, 9214289, 10502673]; ACAA2 [PMID 3597357, 4062874, 9214289, 10502673]; ACADVL [PMID 12654921, 20195903, 20490924]; ACAT2 [PMID 438652, 6173037, 10749848, 10884298, 15026425]; ACOT12 [PMID 238571, 438652, 2901103, 6109001, 6173037, 10749848 and 6 more]; ACOT6 [PMID 438652, 6173037, 9153233, 10092594, 10578051, 10749848 and 9 more]; ACP2 [PMID 438652, 3741411, 6173037, 6884990, 10749848, 10884298 and 3 more]; ACP3 [PMID 438652, 3741411, 6173037, 6884990, 10749848, 10884298 and 3 more]; ACP5 [PMID 438652, 3741411, 6173037, 6884990, 10749848, 10884298 and 3 more]; ACP6 [PMID 438652, 3741411, 6173037, 6884990, 10749848, 10884298 and 3 more]; ACSBG2 [PMID 438652, 6173037, 10749848, 10884298, 15026425, 16868315 and 1 more]; ACSL1 [PMID 438652, 1531127, 6173037, 10749848, 10884298, 15026425 and 1 more]; ACSL3 [PMID 438652, 1531127, 6173037, 10749848, 10884298, 15026425 and 1 more]; ACSL4 [PMID 438652, 6173037, 10749848, 10884298, 15026425, 15292367]; ACSL5 [PMID 438652, 1531127, 6173037, 10749848, 10884298, 15026425]; ACSS2 [PMID 438652, 6173037, 10749848, 10843999, 10884298, 12623130 and 1 more]; ADK [PMID 438652, 6173037, 10749848, 10884298, 15026425]; ADSL [PMID 438652, 1302001, 2004782, 6173037, 10749848, 10884298 and 1 more]; AGPAT1 [PMID 438652, 6173037, 10749848, 10884298, 15026425]; AGPAT2 [PMID 438652, 6173037, 10749848, 10884298, 15026425]; AGPAT4 [PMID 438652, 6173037, 10749848, 10884298, 15026425]; AGPAT5 [PMID 438652, 6173037, 10749848, 10884298, 15026425]; AK1 [PMID 438652, 6173037, 10749848, 10884298, 15026425].
LEFTY1 catalyses a step that follows the step catalysed by AK5 [PMID 438652, 6173037, 9434148, 10749848, 10884298, 15026425]; AK7 [PMID 438652, 6173037, 10749848, 10884298, 15026425]; ALDH1A3 [PMID 438652, 6173037, 6884990, 10749848, 10884298, 11579996 and 3 more]; ALDH1B1 [PMID 3597357, 9214289, 10453733, 11047755]; ALDH2 [PMID 3597357, 9214289, 10453733, 11047755]; ALDH3A1 [PMID 438652, 6173037, 6884990, 10749848, 10884298, 11579996 and 3 more]; ALDH3A2 [PMID 3597357, 9214289, 10453733, 11047755]; ALDH3B1 [PMID 438652, 6173037, 6884990, 10749848, 10884298, 11579996 and 3 more]; ALDH3B2 [PMID 438652, 6173037, 6884990, 10749848, 10884298, 11579996 and 3 more]; ALDH7A1 [PMID 3597357, 9214289, 10453733, 11047755]; ALDH9A1 [PMID 3597357, 9214289, 10453733, 11047755]; ALPG [PMID 438652, 3741411, 6173037, 6884990, 10749848, 10884298 and 3 more]; ALPI [PMID 438652, 3741411, 6173037, 6884990, 10749848, 10884298 and 3 more]; ALPL [PMID 438652, 3741411, 6173037, 6884990, 10749848, 10884298 and 3 more]; ALPP [PMID 438652, 3741411, 6173037, 6884990, 10749848, 10884298 and 3 more]; APRT [PMID 438652, 6173037, 10749848, 10884298, 14674717, 15026425 and 1 more]; ASNS [PMID 438652, 2564390, 2886907, 6173037, 10749848, 10884298 and 1 more]; BAAT [PMID 438652, 6173037, 9153233, 10092594, 10578051, 10749848 and 10 more]; BCKDHA [PMID 1429740, 2914958, 3597357, 9214289]; BCKDHB [PMID 1429740, 2914958, 3597357, 9214289]; BPNT1 [PMID 438652, 6173037, 10224133, 10749848, 10884298, 15026425]; CFAP410 [PMID 340460, 2115809, 2923620, 3338458, 3597357, 8401296 and 7 more]; CHAT [PMID 438652, 6173037, 10749848, 10861222, 10884298, 15026425]; COASY [PMID 438652, 6173037, 10749848, 10884298, 15026425]; COQ3 [PMID 1965190, 3597357, 7380842, 9214289, 10777520, 11051212].
LEFTY1 catalyses a step that follows the step catalysed by CPT1A [PMID 44, 438652, 1988962, 3955080, 6173037, 7551818 and 35 more]; CPT1B [PMID 44, 438652, 1988962, 3955080, 6173037, 7551818 and 35 more]; CPT1C [PMID 44, 438652, 1988962, 3955080, 6173037, 7551818 and 35 more]; CPT2 [PMID 44, 438652, 1988962, 3955080, 6173037, 7551818 and 36 more]; DBT [PMID 1429740, 2914958, 3597357, 9214289]; DGAT1 [PMID 438652, 6173037, 10749848, 10884298, 11481335, 15026425]; DGAT2 [PMID 438652, 6173037, 10749848, 10884298, 11481335, 15026425]; DHODH [PMID 3597357, 9214289, 9693067, 10727948]; DLD [PMID 1429740, 2914958, 3597357, 9214289]; ECI1 [PMID 8012501, 8188243, 15351645]; ELOVL4 [PMID 438652, 6173037, 10749848, 10884298, 11138005, 15026425 and 1 more]; ENPP1 [PMID 438652, 1315502, 3741411, 6173037, 6884990, 10749848 and 4 more]; ENTPD1 [PMID 3081514, 3597357, 9214289]; ENTPD3 [PMID 3081514, 3597357, 9214289]; ENTPD8 [PMID 3081514, 3597357, 9214289]; ETFDH [PMID 3597357, 9214289, 10444348, 12049629]; FAM227B [PMID 438652, 448355, 487087, 6173037, 10749848, 10884298 and 1 more]; FASN [PMID 438652, 2669958, 6173037, 9759482, 10749848, 10884298 and 5 more]; GALK1 [PMID 438652, 448355, 487087, 6173037, 10749848, 10884298 and 1 more]; GLYAT [PMID 657530, 3597357, 3707752, 9214289, 11406611]; GMPS [PMID 438652, 6173037, 10749848, 10884298, 15026425]; GNPAT [PMID 438652, 6173037, 9459311, 10749848, 10884298, 15026425]; GNPNAT1 [PMID 438652, 6173037, 10749848, 10884298, 15026425]; GPAT4 [PMID 438652, 6173037, 10749848, 10884298, 15026425]; GPD2 [PMID 438652, 1924964, 2009071, 2884217, 6173037, 7341659 and 4 more].
LEFTY1 catalyses a step that follows the step catalysed by HADHB [PMID 3597357, 4062874, 9214289, 10502673, 12654921, 20195903 and 1 more]; HIBCH [PMID 438652, 6173037, 8824301, 10749848, 10884298, 15026425]; HLCS [PMID 438652, 6173037, 10749848, 10884298, 15026425]; HMGCR [PMID 438652, 6173037, 6833883, 10749848, 10884298, 15026425 and 2 more]; HMGCS1 [PMID 438652, 1358203, 6173037, 10749848, 10884298, 15026425]; HMGCS2 [PMID 438652, 1358203, 6173037, 10749848, 10884298, 15026425]; IDH1 [PMID 438652, 1735445, 1988962, 2355017, 6173037, 6361812 and 4 more]; IDH2 [PMID 438652, 1735445, 1988962, 2355017, 6173037, 6361812 and 4 more]; IVD [PMID 3597357, 9214289]; MARK1 [PMID 340460, 2115809, 2923620, 3338458, 3597357, 8401296 and 7 more]; MCCC1 [PMID 3597357, 9214289, 11181649, 11406611]; MCCC2 [PMID 3597357, 9214289, 11181649, 11406611]; MOGAT1 [PMID 438652, 6173037, 10749848, 10884298, 15026425]; MOGAT2 [PMID 438652, 6173037, 10749848, 10884298, 15026425]; MPST [PMID 8012501, 8188243, 12654921]; MYO5B [PMID 3597357, 4062874, 9214289, 10502673]; NADSYN1 [PMID 438652, 6173037, 10749848, 10884298, 15026425]; NDUFA1 [PMID 3597357, 7180843, 9214289, 19185523, 19185524]; NDUFA10 [PMID 3597357, 7180843, 9214289, 19185523, 19185524]; NDUFA11 [PMID 3597357, 7180843, 9214289, 19185523, 19185524]; NDUFA12 [PMID 3597357, 7180843, 9214289, 19185523, 19185524]; NDUFA13 [PMID 3597357, 7180843, 9214289, 19185523, 19185524]; NDUFA2 [PMID 3597357, 7180843, 9214289, 19185523, 19185524]; NDUFA3 [PMID 3597357, 7180843, 9214289, 19185523, 19185524]; NDUFA4 [PMID 3597357, 7180843, 9214289, 19185523, 19185524].
LEFTY1 catalyses a step that follows the step catalysed by NDUFA5 [PMID 3597357, 7180843, 9214289, 19185523, 19185524]; NDUFA6 [PMID 3597357, 7180843, 9214289, 19185523, 19185524]; NDUFA7 [PMID 3597357, 7180843, 9214289, 19185523, 19185524]; NDUFA8 [PMID 3597357, 7180843, 9214289, 19185523, 19185524]; NDUFA9 [PMID 3597357, 7180843, 9214289, 19185523, 19185524]; NDUFAB1 [PMID 3597357, 7180843, 9214289, 19185523, 19185524]; NDUFB1 [PMID 3597357, 7180843, 9214289, 19185523, 19185524]; NDUFB10 [PMID 3597357, 7180843, 9214289, 19185523, 19185524]; NDUFB2 [PMID 3597357, 7180843, 9214289, 19185523, 19185524]; NDUFB3 [PMID 3597357, 7180843, 9214289, 19185523, 19185524]; NDUFB4 [PMID 3597357, 7180843, 9214289, 19185523, 19185524]; NDUFB5 [PMID 3597357, 7180843, 9214289, 19185523, 19185524]; NDUFB6 [PMID 3597357, 7180843, 9214289, 19185523, 19185524]; NDUFB7 [PMID 3597357, 7180843, 9214289, 19185523, 19185524]; NDUFB8 [PMID 3597357, 7180843, 9214289, 19185523, 19185524]; NDUFB9 [PMID 3597357, 7180843, 9214289, 19185523, 19185524]; NDUFC1 [PMID 3597357, 7180843, 9214289, 19185523, 19185524]; NDUFC2 [PMID 3597357, 7180843, 9214289, 19185523, 19185524]; NDUFS1 [PMID 3597357, 7180843, 9214289, 19185523, 19185524]; NDUFS2 [PMID 3597357, 7180843, 9214289, 19185523, 19185524]; NDUFS3 [PMID 3597357, 7180843, 9214289, 19185523, 19185524]; NDUFS4 [PMID 3597357, 7180843, 9214289, 19185523, 19185524]; NDUFS5 [PMID 3597357, 7180843, 9214289, 19185523, 19185524]; NDUFS6 [PMID 3597357, 7180843, 9214289, 19185523, 19185524]; NDUFS7 [PMID 3597357, 7180843, 9214289, 19185523, 19185524].
LEFTY1 catalyses a step that follows the step catalysed by NDUFS8 [PMID 3597357, 7180843, 9214289, 19185523, 19185524]; NDUFV1 [PMID 3597357, 7180843, 9214289, 19185523, 19185524]; NDUFV2 [PMID 3597357, 7180843, 9214289, 19185523, 19185524]; NDUFV3 [PMID 3597357, 7180843, 9214289, 19185523, 19185524]; NUDT12 [PMID 438652, 3741411, 6173037, 6884990, 10749848, 10884298 and 3 more]; NUDT2 [PMID 438652, 6173037, 7767787, 9479504, 10749848, 10884298 and 1 more]; NUDT5 [PMID 438652, 6173037, 10567213, 10722730, 10749848, 10884298 and 2 more]; OXSM [PMID 438652, 6173037, 9759482, 10749848, 10884298, 14598172 and 2 more]; PDE10A [PMID 438652, 6173037, 8884271, 9210593, 9419816, 10725373 and 18 more]; PDE11A [PMID 438652, 6173037, 8884271, 9210593, 9419816, 10725373 and 18 more]; PDE1B [PMID 438652, 6173037, 8884271, 9210593, 9419816, 10725373 and 18 more]; PDE1C [PMID 438652, 6173037, 8884271, 9210593, 9419816, 10725373 and 18 more]; PDE3A [PMID 438652, 6173037, 8884271, 9210593, 9419816, 10725373 and 18 more]; PDE4A [PMID 438652, 6173037, 8884271, 9210593, 9419816, 10725373 and 18 more]; PDE4B [PMID 438652, 6173037, 8884271, 9210593, 9419816, 10725373 and 18 more]; PDE4D [PMID 438652, 6173037, 8884271, 9210593, 9419816, 10725373 and 18 more]; PDE7B [PMID 438652, 6173037, 8884271, 9210593, 9419816, 10725373 and 18 more]; PDE8B [PMID 438652, 6173037, 8884271, 9210593, 9419816, 10725373 and 18 more]; PFKL [PMID 340460, 2115809, 2923620, 3338458, 3597357, 8401296 and 7 more]; PFKM [PMID 340460, 2115809, 2923620, 3338458, 3597357, 8401296 and 7 more]; PFKP [PMID 340460, 2115809, 2923620, 3338458, 3597357, 8401296 and 7 more]; PIGW [PMID 438652, 6173037, 10749848, 10884298, 14517336, 15026425]; PPCS [PMID 438652, 6173037, 10749848, 10884298, 15026425]; PRPS1 [PMID 438652, 6173037, 10749848, 10884298, 15026425]; PRPS2 [PMID 438652, 6173037, 10749848, 10884298, 15026425].
LEFTY1 catalyses a step that follows the step catalysed by PTS [PMID 1550553, 1651711, 7150615, 8012501, 8188243, 8687463 and 3 more]; SAT1 [PMID 438652, 6173037, 10749848, 10884298, 12803540, 15026425]; SAT2 [PMID 438652, 6173037, 10749848, 10884298, 12803540, 15026425]; SEPHS1 [PMID 438652, 6173037, 6461656, 8811175, 10749848, 10884298 and 1 more]; SLC25A16 [PMID 438652, 6173037, 10749848, 10884298, 14598172, 15026425]; SLC27A2 [PMID 438652, 6173037, 10749848, 10884298, 11591435, 15026425 and 4 more]; SLC27A3 [PMID 438652, 6173037, 10749848, 10884298, 15026425, 16357361 and 3 more]; SLC27A4 [PMID 9, 2009, 438652, 6173037, 10518211, 10749848 and 8 more]; SLC27A5 [PMID 438652, 6173037, 10749848, 10884298, 15026425, 16357361 and 3 more]; SLC27A6 [PMID 438652, 6173037, 10749848, 10884298, 15026425, 16357361 and 3 more]; SLC33A1 [PMID 438652, 6173037, 10749848, 10884298, 15026425]; SLC7A9 [PMID 438652, 6173037, 10749848, 10884298, 11076394, 11076396 and 2 more]; SOAT1 [PMID 438652, 6173037, 8407899, 10749848, 10884298, 15026425 and 1 more]; SOAT2 [PMID 438652, 6173037, 10749848, 10884298, 15026425]; SPTLC1 [PMID 438652, 6173037, 10749848, 10884298, 15026425]; SPTLC2 [PMID 438652, 6173037, 10749848, 10884298, 15026425]; TUSC3 [PMID 3597357, 7180843, 9214289, 19185523, 19185524]; VNN1 [PMID 3597357, 9214289, 10453733, 11047755]; VNN2 [PMID 3597357, 9214289, 10453733, 11047755]; VNN3P [PMID 3597357, 9214289, 10453733, 11047755].
LEFTY1 catalyses a step that precedes the step catalysed by AACS [PMID 438652, 6173037, 10749848, 10843999, 10884298, 12623130 and 1 more]; ACAA1 [PMID 3597357, 4062874, 9214289, 10502673]; ACAA2 [PMID 3597357, 4062874, 9214289, 10502673]; ACADM [PMID 2565344, 12654921]; ACADS [PMID 2565344, 12654921]; ACADVL [PMID 11427448, 12654921, 20195903, 20490924]; ACAT2 [PMID 438652, 6173037, 10749848, 10884298, 15026425]; ACLY [PMID 438652, 2295639, 6173037, 10749848, 10884298, 15026425]; ACOT12 [PMID 238571, 438652, 2901103, 6173037, 10749848, 10843999 and 3 more]; ACOT6 [PMID 438652, 6173037, 9153233, 10092594, 10578051, 10749848 and 9 more]; ACP2 [PMID 438652, 3741411, 6173037, 6884990, 10749848, 10884298 and 3 more]; ACP3 [PMID 438652, 3741411, 6173037, 6884990, 10749848, 10884298 and 3 more]; ACP5 [PMID 438652, 3741411, 6173037, 6884990, 10749848, 10884298 and 3 more]; ACP6 [PMID 438652, 3741411, 6173037, 6884990, 10749848, 10884298 and 3 more]; ACSBG2 [PMID 438652, 6173037, 10749848, 10884298, 15026425, 16868315 and 1 more]; ACSL1 [PMID 438652, 1531127, 6173037, 10749848, 10884298, 15026425 and 1 more]; ACSL3 [PMID 438652, 1531127, 6173037, 10749848, 10884298, 15026425 and 1 more]; ACSL4 [PMID 438652, 6173037, 10749848, 10884298, 15026425, 15292367]; ACSL5 [PMID 438652, 1531127, 6173037, 10749848, 10884298, 15026425]; ACSS2 [PMID 438652, 6173037, 10749848, 10843999, 10884298, 12623130 and 1 more]; AK1 [PMID 438652, 6173037, 10749848, 10884298, 15026425]; AK5 [PMID 438652, 6173037, 9434148, 10749848, 10884298, 15026425]; AK7 [PMID 438652, 6173037, 10749848, 10884298, 15026425]; ALDH1A3 [PMID 438652, 6173037, 6884990, 10749848, 10884298, 11579996 and 3 more]; ALDH1B1 [PMID 3597357, 9214289, 10453733, 11047755].
LEFTY1 catalyses a step that precedes the step catalysed by ALDH2 [PMID 3597357, 9214289, 10453733, 11047755]; ALDH3A1 [PMID 438652, 6173037, 6884990, 10749848, 10884298, 11579996 and 3 more]; ALDH3A2 [PMID 3597357, 9214289, 10453733, 11047755]; ALDH3B1 [PMID 438652, 6173037, 6884990, 10749848, 10884298, 11579996 and 3 more]; ALDH3B2 [PMID 438652, 6173037, 6884990, 10749848, 10884298, 11579996 and 3 more]; ALDH7A1 [PMID 3597357, 9214289, 10453733, 11047755]; ALDH9A1 [PMID 3597357, 9214289, 10453733, 11047755]; ALPG [PMID 438652, 3741411, 6173037, 6884990, 10749848, 10884298 and 3 more]; ALPI [PMID 438652, 3741411, 6173037, 6884990, 10749848, 10884298 and 3 more]; ALPL [PMID 438652, 3741411, 6173037, 6884990, 10749848, 10884298 and 3 more]; ALPP [PMID 438652, 3741411, 6173037, 6884990, 10749848, 10884298 and 3 more]; AMPD1 [PMID 438652, 1400401, 2345176, 6173037, 10749848, 10884298 and 1 more]; AMPD2 [PMID 438652, 1400401, 2345176, 6173037, 10749848, 10884298 and 1 more]; AMPD3 [PMID 438652, 1400401, 2345176, 6173037, 10749848, 10884298 and 1 more]; BAAT [PMID 438652, 6173037, 9153233, 10092594, 10578051, 10749848 and 10 more]; CFAP410 [PMID 340460, 2115809, 2923620, 3338458, 3597357, 8401296 and 7 more]; CHAT [PMID 438652, 6173037, 10749848, 10861222, 10884298, 15026425]; CPT1A [PMID 44, 438652, 3955080, 6173037, 7551818, 7977144 and 33 more]; CPT1B [PMID 44, 438652, 3955080, 6173037, 7551818, 7977144 and 33 more]; CPT1C [PMID 44, 438652, 3955080, 6173037, 7551818, 7977144 and 33 more]; CPT2 [PMID 44, 438652, 3955080, 6173037, 7551818, 7977144 and 33 more]; DBI [PMID 3597357, 8001684, 9214289, 11859412, 16908521, 20511713]; DHODH [PMID 3597357, 9214289, 9693067, 10727948]; ECI1 [PMID 8012501, 8188243, 15351645]; ENPP1 [PMID 438652, 3741411, 6173037, 6884990, 10749848, 10884298 and 3 more].
LEFTY1 catalyses a step that precedes the step catalysed by ENTPD1 [PMID 3081514, 3597357, 9214289]; ENTPD3 [PMID 3081514, 3597357, 9214289]; ENTPD8 [PMID 3081514, 3597357, 9214289]; ETFDH [PMID 3597357, 9214289, 10444348, 12049629]; FASN [PMID 438652, 6173037, 9759482, 10749848, 10884298, 11756679 and 4 more]; GLYAT [PMID 657530, 3597357, 3707752, 9214289, 11406611]; GLYCTK [PMID 438652, 4561013, 6173037, 10749848, 10884298, 12815048 and 1 more]; GPD2 [PMID 438652, 1924964, 2009071, 2884217, 6173037, 7341659 and 4 more]; HADHB [PMID 3597357, 4062874, 9214289, 10502673, 12654921, 20195903 and 1 more]; IDH1 [PMID 438652, 1735445, 1988962, 2355017, 6173037, 6361812 and 4 more]; IDH2 [PMID 438652, 1735445, 1988962, 2355017, 6173037, 6361812 and 4 more]; IVD [PMID 3597357, 9214289]; MARK1 [PMID 340460, 2115809, 2923620, 3338458, 3597357, 8401296 and 7 more]; MCCC1 [PMID 3597357, 9214289, 11181649, 11406611]; MCCC2 [PMID 3597357, 9214289, 11181649, 11406611]; MPST [PMID 8012501, 8188243, 12654921]; MYO5B [PMID 3597357, 4062874, 9214289, 10502673]; NDUFA1 [PMID 3597357, 7180843, 9214289, 19185523, 19185524]; NDUFA10 [PMID 3597357, 7180843, 9214289, 19185523, 19185524]; NDUFA11 [PMID 3597357, 7180843, 9214289, 19185523, 19185524]; NDUFA12 [PMID 3597357, 7180843, 9214289, 19185523, 19185524]; NDUFA13 [PMID 3597357, 7180843, 9214289, 19185523, 19185524]; NDUFA2 [PMID 3597357, 7180843, 9214289, 19185523, 19185524]; NDUFA3 [PMID 3597357, 7180843, 9214289, 19185523, 19185524]; NDUFA4 [PMID 3597357, 7180843, 9214289, 19185523, 19185524].
LEFTY1 catalyses a step that precedes the step catalysed by NDUFA5 [PMID 3597357, 7180843, 9214289, 19185523, 19185524]; NDUFA6 [PMID 3597357, 7180843, 9214289, 19185523, 19185524]; NDUFA7 [PMID 3597357, 7180843, 9214289, 19185523, 19185524]; NDUFA8 [PMID 3597357, 7180843, 9214289, 19185523, 19185524]; NDUFA9 [PMID 3597357, 7180843, 9214289, 19185523, 19185524]; NDUFAB1 [PMID 3597357, 7180843, 9214289, 19185523, 19185524]; NDUFB1 [PMID 3597357, 7180843, 9214289, 19185523, 19185524]; NDUFB10 [PMID 3597357, 7180843, 9214289, 19185523, 19185524]; NDUFB2 [PMID 3597357, 7180843, 9214289, 19185523, 19185524]; NDUFB3 [PMID 3597357, 7180843, 9214289, 19185523, 19185524]; NDUFB4 [PMID 3597357, 7180843, 9214289, 19185523, 19185524]; NDUFB5 [PMID 3597357, 7180843, 9214289, 19185523, 19185524]; NDUFB6 [PMID 3597357, 7180843, 9214289, 19185523, 19185524]; NDUFB7 [PMID 3597357, 7180843, 9214289, 19185523, 19185524]; NDUFB8 [PMID 3597357, 7180843, 9214289, 19185523, 19185524]; NDUFB9 [PMID 3597357, 7180843, 9214289, 19185523, 19185524]; NDUFC1 [PMID 3597357, 7180843, 9214289, 19185523, 19185524]; NDUFC2 [PMID 3597357, 7180843, 9214289, 19185523, 19185524]; NDUFS1 [PMID 3597357, 7180843, 9214289, 19185523, 19185524]; NDUFS2 [PMID 3597357, 7180843, 9214289, 19185523, 19185524]; NDUFS3 [PMID 3597357, 7180843, 9214289, 19185523, 19185524]; NDUFS4 [PMID 3597357, 7180843, 9214289, 19185523, 19185524]; NDUFS5 [PMID 3597357, 7180843, 9214289, 19185523, 19185524]; NDUFS6 [PMID 3597357, 7180843, 9214289, 19185523, 19185524]; NDUFS7 [PMID 3597357, 7180843, 9214289, 19185523, 19185524].
LEFTY1 catalyses a step that precedes the step catalysed by NDUFS8 [PMID 3597357, 7180843, 9214289, 19185523, 19185524]; NDUFV1 [PMID 3597357, 7180843, 9214289, 19185523, 19185524]; NDUFV2 [PMID 3597357, 7180843, 9214289, 19185523, 19185524]; NDUFV3 [PMID 3597357, 7180843, 9214289, 19185523, 19185524]; NT5C2 [PMID 438652, 6173037, 10749848, 10884298, 11133996, 15026425]; NUDT12 [PMID 438652, 3741411, 6173037, 6884990, 10749848, 10884298 and 3 more]; OXSM [PMID 438652, 6173037, 9759482, 10749848, 10884298, 14598172 and 2 more]; PFKL [PMID 340460, 2115809, 2923620, 3338458, 3597357, 8401296 and 7 more]; PFKM [PMID 340460, 2115809, 2923620, 3338458, 3597357, 8401296 and 7 more]; PFKP [PMID 340460, 2115809, 2923620, 3338458, 3597357, 8401296 and 7 more]; PRPS1 [PMID 438652, 6173037, 10749848, 10884298, 15026425]; PRPS2 [PMID 438652, 6173037, 10749848, 10884298, 15026425]; PTS [PMID 1550553, 1651711, 7150615, 8012501, 8188243, 8687463 and 3 more]; SLC25A16 [PMID 438652, 6173037, 10749848, 10884298, 14598172, 15026425]; SLC27A2 [PMID 438652, 6173037, 10749848, 10884298, 11591435, 15026425 and 4 more]; SLC27A3 [PMID 438652, 6173037, 10749848, 10884298, 15026425, 16357361 and 3 more]; SLC27A4 [PMID 9, 2009, 438652, 6173037, 10518211, 10749848 and 8 more]; SLC27A5 [PMID 438652, 6173037, 10749848, 10884298, 15026425, 16357361 and 3 more]; SLC27A6 [PMID 438652, 6173037, 10749848, 10884298, 15026425, 16357361 and 3 more]; SLC7A9 [PMID 438652, 6173037, 10749848, 10884298, 11076394, 11076396 and 2 more]; TUSC3 [PMID 3597357, 7180843, 9214289, 19185523, 19185524]; VNN1 [PMID 3597357, 9214289, 10453733, 11047755]; VNN2 [PMID 3597357, 9214289, 10453733, 11047755]; VNN3P [PMID 3597357, 9214289, 10453733, 11047755].
LEFTY1 controls consumption of (S)-3-hydroxylauroyl-CoA [PMID 8012501, 8188243]; 3-methylbut-2-enoyl-CoA(4-) [PMID 3597357, 9214289]; adenosine 5'-monophosphate [PMID 438652, 6173037, 10749848, 10884298, 15026425]; chenodeoxycholate [PMID 438652, 6173037, 10749848, 10884298, 15026425]; chenodeoxycholoyl-CoA [PMID 438652, 6173037, 10749848, 10884298, 15026425]; coenzyme A(4-) [PMID 438652, 6173037, 10749848, 10884298, 15026425]; coenzyme Q10 [PMID 3597357, 9214289]; isovaleryl-CoA(4-) [PMID 3597357, 9214289]; myristoyl-CoA(4-) [PMID 12654921]; trans-dodec-2-enoyl-CoA(4-) [PMID 8012501, 8188243]; trans-tetradec-2-enoyl-CoA(4-) [PMID 12654921]; ubiquinol-10 [PMID 3597357, 9214289].
LEFTY1 controls production of (S)-3-hydroxylauroyl-CoA [PMID 8012501, 8188243]; 3-methylbut-2-enoyl-CoA(4-) [PMID 3597357, 9214289]; adenosine 5'-monophosphate [PMID 438652, 6173037, 10749848, 10884298, 15026425]; chenodeoxycholate [PMID 438652, 6173037, 10749848, 10884298, 15026425]; chenodeoxycholoyl-CoA [PMID 438652, 6173037, 10749848, 10884298, 15026425]; coenzyme A(4-) [PMID 438652, 6173037, 10749848, 10884298, 15026425]; coenzyme Q10 [PMID 3597357, 9214289]; isovaleryl-CoA(4-) [PMID 3597357, 9214289]; myristoyl-CoA(4-) [PMID 12654921]; trans-dodec-2-enoyl-CoA(4-) [PMID 8012501, 8188243]; trans-tetradec-2-enoyl-CoA(4-) [PMID 12654921]; ubiquinol-10 [PMID 3597357, 9214289].